Verbascose
KEGG compound C08252
Also called: beta-D-Fructofuranosyl O-alpha-D-galactopyranosyl-(1-6)-O-alpha-D-galactopyranosyl-(1-6)-O-alpha-D-galactopyranosyl-(1-6)-alpha-D-glucopyranoside

[Properties]
Formula: C30H52O26
Exact mass: 828.2747
Mol weight: 828.72

[Cross-references]
CAS: 546-62-3
PubChem: 10451
ChEBI: 28586
KNApSAcK: C00001154
J-GLOBAL: J16.156J
